Reaction: NADH (MNXM10) + 2 H(+) (MNXM1) + (25S)-3-oxocholest-4-en-26-oate (MNXM725965) = (25S)-3-oxocholest-4-en-26-al (MNXM725977) + NAD(+) (MNXM8) + H2O (WATER)
Mass and charge balanced.
Compounds:
- NADH (MNXM10; chebi:57945), C21H27N7O14P2, charge -2, SMILES NC(=O)C1=CN([C@@H]2O[C@H](COP(=O)([O-])OP(=O)([O-])OC[C@H]3O[C@@H](N4C=NC5=C4N=CN=C5N)[C@H](O)[C@@H]3O)[C@@H](O)[C@H]2O)C=CC1
- H(+) (MNXM1; mnx:PROTON), H, charge 1, SMILES [H+]
- (25S)-3-oxocholest-4-en-26-oate (MNXM725965; chebi:71541), C27H41O3, charge -1, SMILES C[C@H](CCC[C@H](C)C(=O)[O-])[C@H]1CC[C@H]2[C@@H]3CCC4=CC(=O)CC[C@]4(C)[C@H]3CC[C@]12C
- (25S)-3-oxocholest-4-en-26-al (MNXM725977; chebi:83863), C27H42O2, charge 0, SMILES C[C@H](C=O)CCC[C@@H](C)[C@H]1CC[C@H]2[C@@H]3CCC4=CC(=O)CC[C@]4(C)[C@H]3CC[C@]12C
- NAD(+) (MNXM8; chebi:57540), C21H26N7O14P2, charge -1, SMILES NC(=O)C1=CC=C[N+]([C@@H]2O[C@H](COP(=O)([O-])OP(=O)([O-])OC[C@H]3O[C@@H](N4C=NC5=C4N=CN=C5N)[C@H](O)[C@@H]3O)[C@@H](O)[C@H]2O)=C1
- H2O (WATER; mnx:WATER), H2O, charge 0, SMILES [H]O[H]

The same reaction in each source database:
- ModelSEED: H2O + NAD + 3-oxocholest-4-en-26-al = NADH + 2 H+ + 3-oxocholest-4-en-26-oate

Names: 3-oxocholest-4-en-26-al 26-oxidoreductase; RXN-12849.c
EC numbers: 1.2.1.-
Source identifiers: ModelSEED rxn23198
MetaNetX MNXR176508
